# Ganglioside GalNAc-GM1b(NeuGc)(t18:0)

SwissLipids class SLM:000758538.
Synonyms: N-acetyl-beta-D-galactosaminyl-(1->4)-[alpha-N-glycoloylneuraminosyl-(2->3)]-beta-D-galactosyl-(1->3)-N-acetyl-beta-D-galactosaminyl-(1->4)-beta-D-galactosyl-(1->4)-beta-D-glucosyl-(1<->1')-ceramide(t18:0)(1-)
Parent class: N-acetyl-beta-D-galactosaminyl-(1->4)-[alpha-N-glycoloylneuraminosyl-(2->3)]-beta-D-galactosyl-(1->3)-N-acetyl-beta-D-galactosaminyl-(1->4)-beta-D-galactosyl-(1->4)-beta-D-glucosyl-(11')-ceramide(1-)
Formula: C64H110N4O38R
SMILES: O[C@H]1[C@H]([C@H](O[C@H]([C@@H]1O)O[C@@H]2[C@H](O[C@@H](OC[C@@H]([C@@H]([C@@H](CCCCCCCCCCCCCC)O)O)NC(=O)*)[C@@H]([C@H]2O)O)CO)CO)O[C@H]3[C@@H]([C@H]([C@@H](O)[C@H](O3)CO)O[C@@H]4O[C@@H]([C@@H]([C@@H]([C@H]4O)O[C@]5(O[C@]([C@@H]([C@H](C5)O)NC(CO)=O)([C@@H]([C@@H](CO)O)O)[H])C([O-])=O)O[C@H]6[C@@H]([C@H]([C@@H](O)[C@H](O6)CO)O)NC(C)=O)CO)NC(C)=O
ChEBI: CHEBI:141979
Lipid structures in the class: 85